# GAPCP-1, glyceraldehyde-3-phosphate dehydrogenase GAPCP1 (Arabidopsis thaliana)

Lipid-related gene in the LIPID MAPS Proteome Database (LMP010408). Gene ID 844291. UniProt Q9SAJ6.

Synonyms: glyceraldehyde-3-phosphate dehydrogenase of plastid 1; T8K14.5; T8K14_5
Alternate names: glyceraldehyde-3-phosphate dehydrogenase GAPCP1
EC Number: 1.2.1.12
Summary: Encodes one of the chloroplast/plastid localized GAPDH isoforms (GAPCp1/At1g79530 and GAPCp2/At1g16300). gapcp double mutants display a drastic phenotype of arrested root development, dwarfism and sterility. GAPCps are important for the synthesis of serine in roots.
Domains: Glyceraldehyde 3-phosphate dehydrogenase, NAD(P) binding domain; Glyceraldehyde 3-phosphate dehydrogenase, active site; Glyceraldehyde 3-phosphate dehydrogenase, catalytic domain; Glyceraldehyde-3-phosphate dehydrogenase, type I; Glyceraldehyde/Erythrose phosphate dehydrogenase family; NAD(P)-binding domain